Regulator: IRAK1
Type: protein
Organism: Homo sapiens
Identifier: P51617
Protein name: Interleukin-1 receptor-associated kinase 1

Targets:
1. IRAK1 up-regulates the activity of TRAF6 by binding. PMID 8837778, PMID 12242293
2. IRAK1 up-regulates the activity of GLIPR2 by phosphorylation at Ser58. PMID 25544559
3. IRAK1 up-regulates the activity of IRAK1 by phosphorylation at Thr387, Thr209, Thr66, Ser376. PMID 14625308, PMID 11960013, PMID 12138165
4. IRAK1 up-regulates the activity of IRF7 by phosphorylation. PMID 15767370
5. IRAK1 up-regulates the activity of PELI1 by phosphorylation at Ser82, Ser293, Ser78, Ser76, Thr86, Thr80, Thr288. PMID 19264966, PMID 12496252
6. IRAK1 up-regulates the activity of PELI2 by phosphorylation. PMID 12860405
7. IRAK1 up-regulates PELI3 by phosphorylation. PMID 17997719, PMID 12874243
8. IRAK1 up-regulates STAT3 by phosphorylation at Ser727. PMID 15465816